Ortholog: tyrosine-protein phosphatase OCA1
KEGG ortholog K18043
Symbol: OCA1
EC: 3.1.3.48

[Genes in model organisms]
* Saccharomyces cerevisiae (budding yeast): OCA1
